MNXR158450: Alpha-Methylacyl Coenzyme A Racemase

Reaction: (24R,25R)-3alpha,7alpha,12alpha,24-tetrahydroxy-5beta-cholestan-26-oyl-CoA (MNXM1106013) + 4 H(+) (MNXM1) = 25(R)Tetrahca Coenzyme A (MNXM744531)
Mass and charge balanced.
Compounds:
- (24R,25R)-3alpha,7alpha,12alpha,24-tetrahydroxy-5beta-cholestan-26-oyl-CoA (MNXM1106013; chebi:59807), C48H76N7O21P3S, charge -4, SMILES C[C@H](CC[C@@H](O)[C@@H](C)C(=O)SCCNC(=O)CCNC(=O)[C@H](O)C(C)(C)COP(=O)([O-])OP(=O)([O-])OC[C@H]1O[C@@H](N2C=NC3=C2N=CN=C3N)[C@H](O)[C@@H]1OP(=O)([O-])[O-])[C@H]1CC[C@H]2[C@@H]3[C@H](O)C[C@@H]4C[C@H](O)CC[C@]4(C)[C@H]3C[C@H](O)[C@]12C
- H(+) (MNXM1; mnx:PROTON), H, charge 1, SMILES [H+]
- 25(R)Tetrahca Coenzyme A (MNXM744531; biggM:M00615), C48H80N7O21P3S, charge 0, SMILES CC(C(=O)SCCNC(=O)CCNC(=O)[C@H](O)C(C)(C)COP(=O)(O)OP(=O)(O)OC[C@H]1O[C@@H](N2C=NC3=C2N=CN=C3N)[C@H](O)[C@@H]1OP(=O)(O)O)C(O)CC[C@@H](C)C1CCC2C3C(C[C@H](O)[C@@]21C)[C@@]1(C)CC[C@@H](O)CC1C[C@H]3O

The same reaction in each source database:
- BiGG HMR_1760 (Alpha-Methylacyl Coenzyme A Racemase): 3alpha,7alpha,12alpha,24-Tetrahydroxy-5beta-cholestanoyl-CoA = 25(R)Tetrahca Coenzyme A
